small nucleolar RNA SNORA70
KEGG ortholog K14879
Symbol: SNORA70, U70

## Functional classification
* KEGG Orthology (KO) > Brite Hierarchies > Protein families: genetic information processing > Ribosome biogenesis
* KEGG Orthology (KO) > Brite Hierarchies > RNA family > Non-coding RNAs
* Ribosome biogenesis > Related small nucleolar RNAs > Box H/ACA snoRNAs > SnoRNAs act as guides for pseudouridynation
* Non-coding RNAs > Small nucleolar RNA

## Genes in model organisms
* Homo sapiens (human): SNORA70B, SNORA70C, SNORA70F, SNORA70G, SNORA70D, SNORA70E, SNORA70J, SNORA70H, SNORA70I, 124900176, 124900200, 124900219, 124900259, 124900260, 124900320, 124900346, 124900393, 124900407, 124900426, 124900430, 124900470, 124900506, 124900507, 124900556, SNORA70
* Mus musculus (house mouse): Snora70, Gm23233, Gm22857, Gm24236, Gm24992, Gm25862, Gm23996, Gm25979, Gm23902, Gm26169, Gm23699, Gm26211, Gm23855, Gm25999, Gm22422, Gm22163, Gm25921, Gm24706, Gm23082, Gm26165, Gm22334, Gm22942, Gm25391, Gm22915, Gm23995, Gm22362, Gm24175
* Drosophila melanogaster (fruit fly): Dmel_CR32884
* Rattus norvegicus (rat): 120095729, 120096377, 120097209, 120097671, 120097674, 120099441, 120102625, 120103252

## References
* Kiss AM et al. Human box H/ACA pseudouridylation guide RNA machinery. Mol Cell Biol 24:5797-807 (2004) doi:10.1128/MCB.24.13.5797-5807.2004
